SLC15A1: innate immunity interactions
Curated in InnateDB. Organism: Homo sapiens.

SLC15A1 interacts with EGR1 (physical association; SLC15A1 dna). chromatin immunoprecipitation assay, prostate cancer cell line, PMID 19032775